Reaction: oligo(dC)34 + Transcription termination factor Rho <-> Rho-(dC)34 complex (SABIO-RK)

Escherichia coli: Acting on acid anhydrides; involved in cellular and subcellular movement (EC 3.6.4), rho (P0AG30). Source: A bacterial transcription terminator with inefficient molecular motor action but with a robust transcription termination function (PMID 20026069).
  - oligo(dC)34 + Transcription termination factor Rho => Rho-(dC)34 complex
Mycobacterium tuberculosis: Acting on acid anhydrides; involved in cellular and subcellular movement (EC 3.6.4), rho (P9WHF3). Source: A bacterial transcription terminator with inefficient molecular motor action but with a robust transcription termination function (PMID 20026069).
  - oligo(dC)34 + Transcription termination factor Rho => Rho-(dC)34 complex